One subsystem of iCN718, a genome-scale metabolic model of Acinetobacter baumannii AYE: 2 reactions and 3 genes.

reaction | equation | compartment | EC | gene rule | PMID
Alanine racemase | L-Alanine <-> D-Alanine | cytosol | 5.1.1.1 | ABAYE_RS07310 or ABAYE_RS18735 | -
D-alanine-D-alanine ligase (reversible) | 2 D-Alanine + ATP C10H12N5O13P3 -> ADP C10H12N5O10P2 + D-Alanyl-D-alanine + H+ + Phosphate | cytosol | 6.3.2.4 | ABAYE_RS01285 | -

Subsystem: D-Alanine metabolism